Organism: Homo sapiens

Regulation collected from pathway and interaction resources:
MMP14 (Matrix metalloproteinase-14) acts on [this gene product] [HPRD, HPRD-phos; PMID 12879005]
MMP16 (Matrix metalloproteinase-16) acts on [this gene product] [HPRD, HPRD-phos; PMID 12879005]
MMP2 (72 kDa type IV collagenase) acts on [this gene product] [HPRD, HPRD-phos; PMID 12879005]
MMP24 (Matrix metalloproteinase-24) acts on [this gene product] [HPRD, HPRD-phos; PMID 12879005]
MMP9 (Matrix metalloproteinase-9) acts on [this gene product] [HPRD, HPRD-phos; PMID 12879005]
SP1 (Transcription factor Sp1) induces transcription of [this gene product] [ENCODE-distal, ExTRI, TRRUST, DoRothEA confidence D; PMID 16260418, 16964286, 17626016, 17656465, 22582096]
AR (Androgen receptor) induces transcription of [this gene product] [ExTRI, TRRUST, DoRothEA confidence D; PMID 18331266, 24914937]
CUX1 (Homeobox protein cut-like 1) induces transcription of [this gene product] [ExTRI, NTNU.Curated, Pavlidis2021; PMID 21672609]
CUX1 (Protein CASP) induces transcription of [this gene product] [ExTRI, NTNU.Curated, Pavlidis2021; PMID 21672609]
IRF2BPL (Probable E3 ubiquitin-protein ligase IRF2BPL) represses transcription of [this gene product] [NTNU.Curated, Pavlidis2021; PMID 21672609]
MED23 (Mediator of RNA polymerase II transcription subunit 23) induces transcription of [this gene product] [TRRUST; PMID 12543799]
TFAP2A (Transcription factor AP-2-alpha) induces transcription of [this gene product] [ExTRI, NTNU.Curated, TRRUST, DoRothEA confidence D; PMID 16260418]
YY1 (Transcriptional repressor protein YY1) represses transcription of [this gene product] [ExTRI, NTNU.Curated, Pavlidis2021; PMID 21672609]
Cleavage at Gly118 by MMP14 [HPRD; PMID 12879005]; MMP16 [HPRD; PMID 12879005]; MMP24 [HPRD; PMID 12879005]; MMP2 [HPRD; PMID 12879005]; MMP9 [HPRD; PMID 12879005]

Intercellular roles and location: ecm, extracellular, intracellular, ligand, secreted

Target: KISS1
Identifier: Q15726
Protein name: Metastasis-suppressor KiSS-1